3 reactions in ModelSEED biochemistry, ordered through shared intermediates.

1. L-Serine hydro-lyase (rxn00426): L-Serine <=> H2O + Dehydroalanine. EC 4.3.1.17
2. unnamed reaction (rxn41492): Dehydroalanine <=> 2-iminopropanoate. dG'0 0.0 +/- 0.0 kcal/mol (eQuilibrator)
3. unnamed reaction (rxn44493): NH3 + Pyruvate => H2O + 2-iminopropanoate

Name of this MetaCyc pathway: L-serine degradation
Classes: Glycine Betaine Degradation; Purine Nucleotide Degradation; Nucleoside and Nucleotide Degradation; Amine and Polyamine Degradation; ; Proteinogenic Amino Acid Degradation; Amino Acid Degradation; Generation of Precursor Metabolite and Energy; Degradation/Utilization/Assimilation
Contained in: glycine betaine degradation I; purine nucleobases degradation II (anaerobic)